Molecular pathways affected by Mn porphyrins in normal and cancer cell
H2O2-Driven Anticancer Activity of Mn Porphyrins and the Underlying Molecular Pathways. Ines Batinic-Haberle, et al. Oxid Med Cell Longev. 2021;2021:6653790. PMC7987459, F2

Molecular pathways affected by Mn porphyrins in normal and cancer cell. Most of the data were derived from breast cancer and glioma studies. Two major pathways, affected by Mn porphyrins, have been explored: nuclear factor-κB (NF-κB) and Keap1/nuclear factor E2-related factor 2 (Nrf2). In both tumor and normal tissue injury, NF-κB was inactivated by the MnP-driven catalysis of p50 and p65 cysteine oxidation in the presence of H2O2 and GSH. The yield of inactivation depends upon MnP and H2O2 levels, both of which are higher in tumor than in normal cell Normal cell. Hematopoietic stem/progenitor cells. The nuclear factor E2-related factor 2 (Nrf2) pathway was activated, and it upregulated endogenous antioxidative defenses such as MnSOD, catalase (CAT), glutathione peroxidase (GPx), peroxiredoxin (Prx), glutaredoxin (Grx), glutathione-S-transferase (GSTp1), NAD(P)H quinone dehydrogenase (NQO1), uncoupling proteins 1 and 3 (UCP1 and UCP3), and glutamate cysteine ligase regulatory subunit (GCLM). In the study, the ETS transcription activity, which plays role in hematopoiesis, was also increased. The ETS family of transcription factors is among the end effector molecules of the signal transduction pathway. Phosphorylation of ETS modulates DNA binding, protein-protein interaction, transcriptional activation, and subcellular localization. ETS stands for E26 transformation specific or E26, as the ETS sequence (v-ets) was first identified in the genome of the avian retrovirus E26. Normal colorectal and prostate fibroblasts. The effect of MnP on NADPH oxidase 4 (NOX4) and α-smooth muscle actin (α-SMA), Nrf2, NF-κB, and TGF-β molecular with a subsequent effect on Smad 2/3 was reported. Smad 2/3 is the main signal transducer for receptors of the transforming growth factor beta (TGF-β) superfamily. The abbreviation stands for an acronym from the fusion of Caenorhabditis elegans Sma and the Drosophila Mad (Mothers against decapentaplegic) genes. Cancer. 4T1 breast cancer. NF-κB, a part of the TLR molecular pathway, is the major pathway affected by MnP/ascorbate in 4T1 cells as found by redox proteomics. In addition, and as a part of the TLR pathway, MnP/ascorbate oxidized cysteines of different mitogen-activated protein kinases (MAPKs) (p38 mitogen-activated protein kinase (p38 MAPK) and MAPK14) and protein kinase C (PKC ι and δ). We have also seen the oxidation of Kelch-like ECH-associated protein 1 (Keap1) as part of the TLR pathway. In addition, endogenous antioxidative defenses were oxidized, such as Cu,ZnSOD, glutathione-S-transferase (GSTo1), peroxiredoxins (Prxs), thioredoxin, thioredoxin 1 (Trx1), and heat shock proteins (HSPs). In another 4T1 breast cancer study, the inactivation of c-Jun N-terminal kinase (JNK), extracellular signal-regulated kinase (ERK), and protein kinase B (AKT) by MnP/RT was seen. Also, the suppression of antiapoptotic NF-κB, bcl-2, and mcl-1; the promotion of proapoptotic pathways, bak and bim; and the increase of cleaved PARP and cleaved caspase 3 were demonstrated. Inflammatory breast cancer. In SUM149 cells, the inhibitory effect of MnTE-2-PyP5+ on NF-κB, p38 MAPK, ERK1/2, XIAP (X-linked inhibitor of apoptosis protein); the activation of apoptosis-inducing factor (AIF); and the increase in PARP cleavage were seen. Glioblastoma multiforme/glioma. In glioma tissue from a subcutaneous xenograft mouse study, the cell death array showed a number of genes downregulated by MnP/RT (fold difference vs. RT alone listed in parenthesis). Among the most affected genes are those that regulate the following proteins (listed from most affected to less affected): eif5b, eukaryotic translation initiation factor 5B (-408.8-fold); rps6kb1a, serine/threonine kinase that acts downstream of PIP3 (phosphatidylinositol (3,4,5)-trisphosphate) and phosphoinositide-dependent kinase-1 in the PI3 kinase pathway (-176.6-fold); bcl2-l1, a potent inhibitor of apoptosis (-59-fold); ctss, cathepsin S (-59-fold); grb2, growth receptor bound protein-2, an adaptor protein involved in signal transduction/cell communication (-45.5-fold); atg5, autophagy-related protein (-43-fold); cflar, CFLAR, CASP8, and FADD-like apoptosis regulator (-38.7-fold); casp1, inflammasome mediates activation of caspase-1 which promotes the secretion of the proinflammatory cytokines IL-1β, IL-18, and pyroptosis (-37-fold); CD40, cluster of differentiation 40, member of the TNF superfamily essential to a broad array of immune and inflammatory responses (-21-fold); becn1, plays critical role in autophagy and cell death (-16-fold); NF-κB p105 subunit (-13.6-fold); MAPK8 (also known as JNK1), mitogen-activated kinase which plays a key role in T cell proliferation, apoptosis, and differentiation (-7.8-fold); PARP-1 and PARP-2, poly(ADP-ribose) polymerase-1 and 2 (-5.4-fold and -3.3-fold, respectively). Prostate cancer. The effect of MnP was seen on histone acetyltransferase p300 (HAT p300), cAMP response element-binding protein (CREB), fibroblast growth factor (FGF), hypoxia-inducible factor 1β(HIF-1β), and plasminogen activator inhibitor-1 (PAI-1). Colorectal cancer. MnP-driven suppression of transforming growth factor (TGF-β) and in turn matrix-metalloproteinases 2 and 9 (MMP-2 and MMP-9) and Smad 2/3 was reported. Hematologic malignancies. NF-κB and complexes I, III, and IV of the mitochondrial electron-transport chain (ETC) were oxidized by MnP.

Possible Homo sapiens genes, matched automatically to the figure's text: KEAP1, CAT, PRX, GSTP1, UCP3, GCLM, MAPK14, GSTO1, BECN1, GRB2, ATG5, EIF5B, CFLAR, CTSS, SMAD2, NOX4, SMAD4, SMAD3, XIAP
